Increase, Mortality
Key event 350, AOP-Wiki

Level of organisation: Individual
Component: process mortality (D009026), action increased
Upstream events: Increase, Incomplete ecdysis; Increase, Body fluid overload; Decrease, Adenosine triphosphate pool; Increase, Apoptosis; Increase, Premature molting; Increase, developmental abnormalities; Increased, epilepsy; Parkinsonian motor deficits; Inhibition, Feeding
Taxa (evidence): Lucilia cuprina (high), Daphnia magna (high)
Life stages: All life stages (high)
Sex: Unspecific (high)

Part of:
- Ecdysone receptor agonism leading to mortality via suppression of Ftz-f1 (AOP 4, as adverse outcome)
- Excessive reactive oxygen species production leading to mortality (1) (AOP 327, as adverse outcome)
- Excessive reactive oxygen species production leading to mortality (2) (AOP 328, as adverse outcome)
- Excessive reactive oxygen species production leading to mortality (3) (AOP 329, as adverse outcome)
- Excessive reactive oxygen species production leading to mortality (4) (AOP 330, as adverse outcome)
- Ecdysone receptor hyperactivation leading to mortality via mis-timed activation of nuclear receptor cascade (AOP 342, as adverse outcome)
- Ecdysone receptor antagonism leading to mortality via mis-timed ecdysone receptor-responsive nuclear receptor cascade (AOP 343, as adverse outcome)
- Chitinase inhibition leading to mortality (AOP 358, as adverse outcome)
- Chitobiase inhibition leading to mortality (AOP 359, as adverse outcome)
- Chitin synthase 1 inhibition leading to mortality (AOP 360, as adverse outcome)
- Sulfonylureareceptor binding leading to mortality (AOP 361, as adverse outcome)
- Alcohol dehydrogenase leading to reproductive dysfunction (AOP 465, as key event)
- Doda decarboxylase leading to mortality (AOP 466, as key event)
- Knickkopf leading to mortality (AOP 467, as key event)
- Neuron defect induced early behavioral change (AOP 471, as adverse outcome)
- Ecdysone receptor antagonism leading to mortality via inhibition of chitin synthase 1 (AOP 606, as adverse outcome)

How it works:
This key event is observed at the biological level of the individual and describes the increase of mortality of individuals upon exposure to a stressor.

How it is measured or detected:
The AO can be detected by observation, for example by immobilization of the respective organisms. There exist guidelines for the characterization of this AO in arthropods. For example, the OECD 202 Daphnia sp. Acute immobilization test (OECD 2004) which can also be modified depending on the effect one expects.

Taxonomic applicability:
Taxonomic: This AO is applicable to all living organisms.
Life stage: This AO is applicable to all life stages.
Sex: This AO is applicable to all sexes.
Chemical: Substances known to increase mortality in arthropods are of the family of pyrimidine nucleosides (e.g. polyoxin D and nikkomycin Z) (Gijswijt et al. 1979; Tellam et al. 2000; Arakawa et al. 2008).

References:
Arakawa T, Yukuhiro F, Noda H. 2008. Insecticidal effect of a fungicide containing polyoxin B on the larvae of Bombyx mori (Lepidoptera: Bombycidae), Mamestra brassicae, Mythimna separata, and Spodoptera litura (Lepidoptera: Noctuidae). Appl Entomol Zool. 43(2):173–181. doi:10.1303/aez.2008.173.
Gijswijt MJ, Deul DH, de Jong BJ. 1979. Inhibition of chitin synthesis by benzoyl-phenylurea insecticides, III. Similarity in action in Pieris brassicae (L.) with Polyoxin D. Pestic Biochem Physiol. 12(1):87–94. doi:10.1016/0048-3575(79)90098-1.
OECD. 2004. Test No. 202: Daphnia sp. Acute Immobilisation Test. OECD OECD Guidelines for the Testing of Chemicals, Section 2. [accessed 2020 Mar 3]. https://www.oecd-ilibrary.org/environment/test-no-202-daphnia-sp-acute-immobilisation-test_9789264069947-en.
Tellam RL, Vuocolo T, Johnson SE, Jarmey J, Pearson RD. 2000. Insect chitin synthase. cDNA sequence, gene organization and expression. Eur J Biochem. 267(19):6025–6043. doi:10.1046/j.1432-1327.2000.01679.x.